Pathway figure: PNPLA1-Mediated Acylceramide Biosynthesis and Autosomal Recessive Congenital Ichthyosis
Paper: PNPLA1-Mediated Acylceramide Biosynthesis and Autosomal Recessive Congenital Ichthyosis. Fansi Zeng, et al. Metabolites. 2022 Aug;12(8):685. PMC9332298, F2
Text mining of the figure suggests these Homo sapiens genes: ELOVL1, ELOVL4, KDSR, CYP4F22, CERS3, ACSL1, PNPLA1, ABHD5, DGAT2, TG

Caption: Acylceramide biosynthesis pathway. Metabolites and final products are marked in blue and the catalytic enzymes of each reaction are shown in black. The ω-O-acylation prior to ceramide synthesis remains uncertain. This figure tentatively shows that ω-O-acylation occurs after ω-OH ceramide production.
